EC 4.1.2.17: L-fuculose-phosphate aldolase (BRENDA) (part 2 of 2)
Reaction: L-Fuculose 1-phosphate = glycerone phosphate + (S)-lactaldehyde

Protein in Thermus thermophilus: HB8, recombinant [Jeyakanthan 2005]; studied in [Li 2011]; TTHA1811 (Q5SHB9) [Karthik 2013]
Natural substrates and products in Thermus thermophilus: L-fuculose 1-phosphate -> dihydroxyacetone phosphate + (S)-lactaldehyde [Li 2011]
Substrates and products in Thermus thermophilus: L-fuculose 1-phosphate <=> glycerone phosphate + (S)-lactaldehyde [Jeyakanthan 2005]; DL-glycerol 3-phosphate + D-glyceraldehyde -> ? [Li 2011]; DL-glycerol 3-phosphate + dihydroxyacetone phosphate -> ? [Li 2011]; L-glycerol 3-phosphate + D-glyceraldehyde -> ? [Li 2011]
Metals and ions in Thermus thermophilus: no zinc atom is trapped in the active site of the apo structure, crystallization data [Karthik 2013]
Subunits in Thermus thermophilus: dimer (crystallization data) [Karthik 2013]
Crystal structure in Thermus thermophilus: sitting-drop vapour-diffusion and microbatch techniques. Crystals belong to space group P4, with unit-cell parameters a = b = 100.94 A, c = 45.87 A [Jeyakanthan 2005]; to 1.9 A resolution. The enzyme possesses only a single core domain that catalyzes the biological function. No zinc atom is trapped in the active site of the apo structure. Instead, the FucA dimer possesses one sulfate ion per subunit. In chain A the sulfur oxygen atoms are positioned by Asn28, Ser42, Lys46 and Ser68, while in chain B only Asn28, Ser42 and Ser68 take part in the coordination [Karthik 2013]
Purification in Thermus thermophilus: recombinant [Jeyakanthan 2005]
Names used in Thermus thermophilus: FucA [Jeyakanthan 2005, Li 2011]; L-fuculose-1-phosphate aldolase [Jeyakanthan 2005, Li 2011]

Protein in Glaciozyma antarctica: studied in [Jaafar 2016]
Natural substrates and products in Glaciozyma antarctica: L-fuculose 1-phosphate <=> glycerone phosphate + (S)-lactaldehyde [Jaafar 2016]
Subunits in Glaciozyma antarctica: homotetramer (4 * 30000, SDS-PAGE) [Jaafar 2016]; homotetramer (4 * 30688, calculated from amino acid sequence) [Jaafar 2016]
Molecular weight in Glaciozyma antarctica: 120000 Da (gel filtration) [Jaafar 2016]
pI in Glaciozyma antarctica: 6 (calculated from amino acid sequence) [Jaafar 2016]
Crystal structure in Glaciozyma antarctica: hanging drop vapor diffusion method, using 0.1 M Tris pH 8.0, 25% PEG 8000, 0.25 M MgCl2 [Jaafar 2016]
Cloning in Glaciozyma antarctica: expressed in Escherichia coli BL21(DE3) cells [Jaafar 2016]
Purification in Glaciozyma antarctica: Ni-NTA agarose column chromatography, HiTrap Q column chromatography, and Superdex 200 gel filtration [Jaafar 2016]
Names used in Glaciozyma antarctica: FucA [Jaafar 2016]; fuculose aldolase [Jaafar 2016]; fuculose-1-phosphate aldolase [Jaafar 2016]

Protein in Escherichia coli 0111-B4: studied in [Ghalambor 1966, Feingold 1972]
Substrates and products in Escherichia coli 0111-B4: Glycerone phosphate + (R)-lactaldehyde -> 6-Deoxy-D-psicose 1-phosphate (at 73% of the activity with (S)-lactaldehyde) [Ghalambor 1966, Feingold 1972]; Glycerone phosphate + (S)-lactaldehyde -> L-Fuculose 1-phosphate [Ghalambor 1966]; glycerone phosphate + D-glyceraldehyde -> D-psicose 1-phosphate (at 33% of the activity with (S)-lactaldehyde) [Ghalambor 1966, Feingold 1972]; Glycerone phosphate + glycolaldehyde -> D-Ribulose 1-phosphate (at 10% of the activity with (S)-lactaldehyde) [Ghalambor 1966, Feingold 1972]; L-fuculose 1-phosphate -> glycerone phosphate + (S)-lactaldehyde [Ghalambor 1966, Feingold 1972]; glycerone phosphate + L-glyceraldehyde -> L-tagatose 1-phosphate (at 33% of the activity with (S)-lactaldehyde) [Feingold 1972]

Protein in Thermus thermophilus HB8 / ATCC 27634 / DSM 579: studied in [Li 2011]; TTHA1811 (Q5SHB9) [Karthik 2013]
Natural substrates and products in Thermus thermophilus HB8 / ATCC 27634 / DSM 579: L-fuculose 1-phosphate -> dihydroxyacetone phosphate + (S)-lactaldehyde [Li 2011]
Substrates and products in Thermus thermophilus HB8 / ATCC 27634 / DSM 579: DL-glycerol 3-phosphate + D-glyceraldehyde -> ? [Li 2011]; DL-glycerol 3-phosphate + dihydroxyacetone phosphate -> ? [Li 2011]; L-glycerol 3-phosphate + D-glyceraldehyde -> ? [Li 2011]

Protein in Methanocaldococcus jannaschii DSM 2661: fucA (Q58813) [Park 2012]
Substrates and products in Methanocaldococcus jannaschii DSM 2661: dihydroxyacetone phosphate + D-glyceraldehyde -> D-psicose 1-phosphate (kinetic mechanism is sequential, ordered addition of dihydroxyacetone phosphate prior to D-glyceraldehyde) [Park 2012]; dihydroxyacetone phosphate + DL-glyceraldehyde <=> L-tagatose 1-phosphate [Park 2012]; dihydroxyacetone phosphate + L-glyceraldehyde -> L-tagatose 1-phosphate (kinetic mechanism is sequential, ordered addition of dihydroxyacetone phosphate prior to L-glyceraldehyde) [Park 2012]; dihydroxyacetone phosphate + L-lactaldehyde <=> L-fuculose-1-phosphate [Park 2012]; rapid equilibrium ordered mechanism in which dihydroxyacetone phosphate is added and bound to the enzyme prior to DL-glyceraldehyde [Park 2012]

Protein in Glaciozyma antarctica PI12: studied in [Jaafar 2016]
Natural substrates and products in Glaciozyma antarctica PI12: L-fuculose 1-phosphate <=> glycerone phosphate + (S)-lactaldehyde [Jaafar 2016]

References:
[Ghalambor 1966] Ghalambor, M.A.; Heath, E.C. L-Fuculose 1-phosphate aldolase (1966), Methods Enzymol., 9, 538-542.
[Feingold 1972] Feingold, D.S.; Hoffee, P.A. Other deoxy sugar aldolases (1972), The Enzymes, 3rd Ed. (Boyer, P. D. , ed. ), 7, 303-321.
[Jeyakanthan 2005] Jeyakanthan, J.; Taka, J.; Kikuchi, A.; Kuroishi, C.; Yutani, K.; Yoshitugu, S. Purification, crystallization and preliminary X-ray crystallographic study of the L-fuculose-1-phosphate aldolase (FucA) from Thermus thermophilus HB8 (2005), Acta Crystallogr. Sect. F, 61, 1075-1077.
[Li 2011] Li, Z.; Cai, L.; Qi, Q.; Styslinger, T.J.; Zhao, G.; Wang, P.G. Synthesis of rare sugars with l-fuculose-1-phosphate aldolase (FucA) from Thermus thermophilus HB8 (2011), Bioorg. Med. Chem. Lett., 21, 5084-5087.
[Park 2012] Park, H.C.; Park, J.S.; Choi, J.D.; Dabrowski, M.; Atkins, W.M.; Yoon, M.Y. Kinetic mechanism of fuculose-1-phosphate aldolase from the hyperthermophilic archaeon Methanococcus jannaschii (2012), Enzyme Microb. Technol., 50, 209-214.
[Karthik 2013] Karthik, L.; Nachiappan, M.; Velmurugan, D.; Jeyakanthan, J.; Gunasekaran, K. Crystal structure analysis of L-fuculose-1-phosphate aldolase from Thermus thermophilus HB8 and its catalytic action: as explained through in silico (2013), J. Struct. Funct. Genomics, 14, 59-70.
[Jaafar 2016] Jaafar, N.R.; Littler, D.; Beddoe, T.; Rossjohn, J.; Illias, R.M.; Mahadi, N.M.; Mackeen, M.M.; Murad, A.M.; Abu Bakar, F.D. Crystal structure of fuculose aldolase from the antarctic psychrophilic yeast Glaciozyma antarctica PI12 (2016), Acta Crystallogr. Sect. F, 72, 831-839 .